A KEGG ortholog group

Functional classification:
- KEGG Orthology (KO) > Brite Hierarchies > Protein families: metabolism > Peptidases and inhibitors
- Peptidases and inhibitors > Serine peptidases > Family S9: prolyl oligopeptidase family

Name of this ortholog: fibroblast activation protein, alpha
KEGG ortholog K08674
Symbol: FAP
EC: 3.4.21.-

Genes in model organisms:
- Homo sapiens (human): FAP
- Mus musculus (house mouse): Fap
- Rattus norvegicus (rat): Fap

References:
- Ghersi G et al. The protease complex consisting of dipeptidyl peptidase IV and seprase plays a role in the migration and invasion of human endothelial cells in collagenous matrices. Cancer Res 66:4652-61 (2006) doi:10.1158/0008-5472.CAN-05-1245
